Pathway figure: Remarkable Roles of the Receptor for Advanced Glycation End Products (RAGE) and Its Soluble Isoforms in COVID-19: The Importance of RAGE Pathway in the Lung Injuries
Paper: The Remarkable Roles of the Receptor for Advanced Glycation End Products (RAGE) and Its Soluble Isoforms in COVID-19: The Importance of RAGE Pathway in the Lung Injuries. Mitra Salehi, et al. Indian J Clin Biochem. 2022 Aug 18 :1-13. PMC9387879, F1
Candidate Homo sapiens genes, from OCR of the figure and alias matching: HMGB1, JAK2, STAT3
Candidate Mus musculus genes, from OCR of the figure and alias matching: tm, Hmgb1, Rac1, Jak2, Stat3

Caption: Structure of RAGEs and roles of RAGE/ligand axis in pro-inflammatory pathways. A RAGE’s extracellular domain structure is composed of the constant domain (C1 and C2) and a variable domain (V); RAGE ligands (endogenous and exogenous) bind to the extracellular domains of RAGE. Cytoplasmic ligands such as mDia1 bind to the cytoplasmic domain of the RAGE. B Soluble isoforms of RAGE (sRAGE) are included esRAGE and cRAGE; esRAGE is constructed through alternative splicing on the RAGE mRNA, and cRAGE is formed through ADAM10 activity in the extracellular space. C Binding of RAGE ligands (mDia1, AGEs, etc.) to RAGE and its dimerization have significant roles in the inflammatory response in cells through regulation of cellular pathways such as PI3K/Akt/mTOR, MAPK/P38, JAC2/ STAT3, and other pointed pathways in the figure.Source The Authors
